Organism: Lactobacillus plantarum WCFS1
Source: RegPrecise 3
Regulator type: Transcription factor
Regulation mode: repressor
Size: 3 genes in 3 operons
Method: comparative genomics reconstruction; positions are relative to the first gene's start codon

Regulated operons:
Operon dhaT
  Site: TTGTGAAAAATATAATTA at -116 (score 5)
  dhaT (lp_3051): 1,3-propanediol dehydrogenase (EC 1.1.1.202)
Operon noxE
  Site: TTGTGAATATAAACACAT at -36 (score 5)
  noxE (lp_3449): NADH oxidase (EC 1.6.99.3)
Operon adhE
  Site: TTGTAAATTAATTCACAA at -43 (score 5.5)
  adhE (lp_3662): Alcohol dehydrogenase (EC 1.1.1.1), Fe-dependent; Acetaldehyde dehydrogenase (EC 1.2.1.10)

Regulon: Rex regulon
Biological process: Energy metabolism
Effector: NADH
Regulator family: Rex
Regulator locus tag: lp_0725
Regulog: Rex - Lactobacillaceae
